Organism: Homo sapiens

Regulation collected from pathway and interaction resources:
Binding partners, no direction known: KLHL12 [HuRI, IntAct; PMID 25416956, 32296183]

Intercellular roles and location: extracellular, intracellular

Target: INMT
Identifier: O95050
Protein name: Indolethylamine N-methyltransferase